p4htmb (ZFIN:ZDB-GENE-110131-7)
GO-CAM causal activity model. Organism: Danio rerio.

Annotated activities:
- p4htmb acts causally upstream of or within glomerular basement membrane development [mutant phenotype: PMID 20952382]
- p4htmb acts causally upstream of or within pronephric glomerulus development [mutant phenotype: PMID 20952382]